ModelSEED biochemistry: compounds

Morindaparvin A (cpd07263): formula C15H8O4, charge 0, mass 252.0; SMILES O=C1c2ccccc2C(=O)c2c1ccc1c2OCO1; InChIKey YBXYYSSRAZPEGN-UHFFFAOYSA-N; synonyms 1,2-Methylenedioxyanthraquinone; KEGG C10374
Riddelline (cpd07264): formula C18H23NO6, charge 0, mass 349.0; SMILES C=C1C/C(=C/C)C(=O)O[C@@H]2CCN3CC=C(COC(=O)[C@@]1(O)CO)[C@H]23; InChIKey SVCNNZDUGWLODJ-RAYFHMIRSA-N; synonyms 18-Hydroxyseneciphylline; KEGG C10375
Morindone (cpd07265): formula C15H10O5, charge 0, mass 270.0; SMILES Cc1ccc2c(O)c3c(c(O)c2c1O)C=CC(=O)C3=O; InChIKey AEJFHRUNJLALAH-UHFFFAOYSA-N; synonyms 1,2,5-Trihydroxy-6-methyl-9,10-anthracenedione; KEGG C10376
(1S,3R)-Nanaomycin A (cpd07266): formula C16H13O6, charge -1, mass 301.0; SMILES C[C@@H]1O[C@@H](CC(=O)[O-])CC2=C1C(=O)c1c(O)cccc1C2=O; InChIKey ZCJHPTKRISJQTN-JGVFFNPUSA-M; synonyms Nanafrocin; KEGG C10377
Rinderine (cpd07267): formula C15H26NO5, charge 1, mass 299.0; SMILES CC(C)C(O)(C(=O)OCC1=CC[NH+]2CC[C@H](O)[C@@H]12)[C@@H](C)O; InChIKey SFVVQRJOGUKCEG-ZRQNBYAXSA-O; synonyms 9-(+)-Trachelanthylheliotridine; KEGG C10378
Norobtusifolin (cpd07268): formula C15H10O5, charge 0, mass 270.0; SMILES CC1=Cc2c(c(O)c3c(O)cccc3c2O)C(=O)C1=O; InChIKey XDFVGJCESNHXDH-UHFFFAOYSA-N; synonyms 2-Hydroxychrysophanol; KEGG C10379
Rosmarinine (cpd07269): formula C18H28NO6, charge 1, mass 354.0; SMILES C/C=C1/C[C@@H](C)[C@@](C)(O)C(=O)OC[C@@H]2[C@@H]3[C@@H](CC[NH+]3C[C@H]2O)OC1=O; InChIKey YEXVXKIMPBHRQR-VFQWDWSUSA-O; synonyms Senecionan-11,16-dione, 1,2-dihydro-2,12-dihydroxy-, (1alpha,2alpha)-; KEGG C10380
Obtusifolin 2-glucoside (cpd07270): formula C22H22O10, charge 0, mass 446.0; SMILES COc1c(O[C@@H]2O[C@H](CO)[C@@H](O)[C@H](O)[C@H]2O)c(C)cc2c1C(=O)c1c(O)cccc1C2=O; InChIKey JMDQOFZFOJHOMU-UJPYTVAASA-N; KEGG C10381
Physcion diglucoside (cpd07271): formula C28H32O15, charge 0, mass 608.0; SMILES COc1cc(O[C@@H]2O[C@H](CO[C@@H]3O[C@H](CO)[C@@H](O)[C@H](O)[C@H]3O)[C@@H](O)[C@H](O)[C@H]2O)c2c(c1)C(=O)c1cc(C)cc(O)c1C2=O; InChIKey YMXXCMGLMRYEQD-BFTLVBKUSA-N; synonyms Physcion 8-O-beta-D-gentiobioside; Physcion 8-gentiobioside; KEGG C10382
Sarracine (cpd07272): formula C18H28NO5, charge 1, mass 337.0; SMILES C/C=C(/C)C(=O)O[C@@H]1CC[NH+]2CC[C@H](COC(=O)/C(=C\C)CO)[C@H]12; InChIKey YMUQRQKYYOWGPN-SLEGRLQASA-O; synonyms 7-Angelyl-9-sarracinylplatynecine; KEGG C10383
Physcion 8-glucoside (cpd07273): formula C22H22O10, charge 0, mass 446.0; SMILES COc1cc(O)c2c(c1)C(=O)c1cc(C)cc(O[C@@H]3O[C@H](CO)[C@@H](O)[C@H](O)[C@H]3O)c1C2=O; InChIKey WLXGUTUUWXVZNM-DQMLXFRHSA-N; synonyms Physcion 8-O-beta-D-monoglucoside; KEGG C10384
Senaetnine (cpd07275): formula C20H23NO7, charge 0, mass 389.0; SMILES C/C=C1/C[C@@H](C)[C@@](C)(OC(C)=O)C(=O)OCc2ccn3c2[C@H](CC3=O)OC1=O; InChIKey NTGIQQBAUYBEBF-ZCXFZNNUSA-N; KEGG C10386
Plumbagin (cpd07276): formula C11H8O3, charge 0, mass 188.0; SMILES CC1=CC(=O)c2c(O)cccc2C1=O; InChIKey VCMMXZQDRFWYSE-UHFFFAOYSA-N; synonyms 5-hydroxy-2-methyl-1,4-naphthoquinone; plumbagine; KEGG C10387; MetaCyc CPD-4461; reaction: 1,8-Dihydroxy-3-methylnaphthalene => Plumbagin (rxn21130)
Senampeline A (cpd07277): formula C25H31NO8, charge 0, mass 473.0; SMILES C/C=C(\C)C(=O)O[C@@H]1C[C@H](OC(C)=O)n2ccc(COC(=O)/C(=C/C)COC(=O)C=C(C)C)c21; InChIKey DZBWFFPQOFEYIE-LSKSLASESA-N; KEGG C10388
Prenylbenzoquinone (cpd07278): formula C11H12O2, charge 0, mass 176.0; SMILES C=C(C)C=Cc1cc(O)ccc1O; InChIKey FYLIEZBTHDYMGK-UHFFFAOYSA-N; KEGG C10389
Primin (cpd07279): formula C12H16O3, charge 0, mass 208.0; SMILES CCCC=Cc1cc(O)cc(OC)c1O; InChIKey UXUCTCDAYOAOSF-UHFFFAOYSA-N; KEGG C10390
Seneciphylline (cpd07280): formula C18H23NO5, charge 0, mass 333.0; SMILES C=C1C/C(=C/C)C(=O)O[C@@H]2CCN3CC=C(COC(=O)[C@]1(C)O)[C@H]23; InChIKey FCEVNJIUIMLVML-QPSVUOIXSA-N; KEGG C10391
Pseudohypericin (cpd07281): formula C30H15O9, charge -1, mass 519.0; SMILES Cc1cc(=O)c2c(O)c3c(O)cc(O)c4c5c([O-])cc(O)c6c(=O)c7c(O)cc(CO)c8c1c2c(c34)c(c65)c78; InChIKey NVWVTCBSXIVCLD-UHFFFAOYSA-M; KEGG C10392
Senecivernine (cpd07282): formula C18H25NO5, charge 0, mass 335.0; SMILES C=C1C(=O)O[C@@H]2CCN3CC=C(COC(=O)[C@](C)(O)[C@H](C)[C@H]1C)[C@H]23; InChIKey FLUOSFVUPTUYEX-QHOAOGIMSA-N; synonyms 21-Norsenecionan-11,16-dione, 12-hydroxy-14-methyl-, (12zeta,13zeta)-; KEGG C10393
Pseudopurpurin (cpd07283): formula C15H6O7, charge -2, mass 299.0; SMILES O=C1C(=O)[C-](C(=O)[O-])C(=O)c2c1c(O)c1ccccc1c2O; InChIKey KBEFRDFKRKAEIF-UHFFFAOYSA-M; KEGG C10394
Purpurin (cpd07284): formula C14H7O5, charge -1, mass 255.0; SMILES O=C1[CH-]C(=O)c2c(c(O)c3ccccc3c2O)C1=O; InChIKey RPFZFKPPBWWAGP-UHFFFAOYSA-N; KEGG C10395
Senkirkine (cpd07285): formula C19H27NO6, charge 0, mass 366.0; SMILES C/C=C1/C[C@@H](C)[C@@](C)(O)C(=O)OC/C2=C/CN(C)CC[C@@H](OC1=O)C2=O; InChIKey HPDHKHMHQGCNPE-QLJRNOHWSA-N; KEGG C10396
Purpurin 1-methyl ether (cpd07286): formula C15H10O5, charge 0, mass 270.0; SMILES COc1c(O)cc(O)c2c1C(=O)c1ccccc1C2=O; InChIKey NLORVHQRZMJFEZ-UHFFFAOYSA-N; KEGG C10397
Ramentaceone (cpd07287): formula C11H8O3, charge 0, mass 188.0; SMILES Cc1cc(O)c2c(c1)C(=O)C=CC2=O; InChIKey OZUSCVSONBBWOR-UHFFFAOYSA-N; synonyms 7-Methyljuglone; KEGG C10398
Rapanone (cpd07288): formula C19H30O4, charge 0, mass 321.0; SMILES CCCCCCCCCCC=CCc1c(O)c(O)cc(O)c1O; InChIKey BLQSQTRUSRUZFJ-UHFFFAOYSA-N; KEGG C10399
Supinidine (cpd07289): formula C8H14NO, charge 1, mass 139.0; SMILES OCC1=CC[NH+]2CCC[C@@H]12; InChIKey XMJAZPFSQQKHEG-QMMMGPOBSA-O; KEGG C10400
Rhein (cpd07290): formula C15H7O6, charge -1, mass 283.0; SMILES O=C([O-])c1cc(O)c2c(c1)C(=O)c1cccc(O)c1C2=O; InChIKey FCDLCPWAQCPTKC-UHFFFAOYSA-M; KEGG C10401; MetaCyc CPD-21676
Rubiadin (cpd07291): formula C15H10O4, charge 0, mass 254.0; SMILES Cc1c(O)cc2c(c1O)C(=O)c1ccccc1C2=O; InChIKey IRZTUXPRIUZXMP-UHFFFAOYSA-N; KEGG C10402
Supinine (cpd07292): formula C15H26NO4, charge 1, mass 283.0; SMILES CC(C)C(O)(C(=O)OCC1=CC[NH+]2CCC[C@@H]12)[C@@H](C)O; InChIKey DRVWTOSBCBKXOR-ZLDLUXBVSA-O; synonyms Butanoic acid, 2,3-dihydroxy-2-(1-methylethyl)-, (2,3,5,7a-tetrahydro-1H-pyrrolizin-7-yl)methyl ester, (7aS-(7(2R*,3S*),7aR*))-; KEGG C10403
Sennoside A (cpd07293): formula C42H34O20, charge -4, mass 860.0; SMILES O=C([O-])c1cc(O)c2c(=O)c3c(O[C@@H]4O[C@H](CO)[C@@H](O)[C@H](O)[C@H]4O)cccc3[c-](-[c-]3c4cc(C(=O)[O-])cc(O)c4c(=O)c4c(O[C@@H]5O[C@H](CO)[C@@H](O)[C@H](O)[C@H]5O)cccc43)c2c1; InChIKey JZNWYXFKJAPXMZ-VZZBSESQSA-L; synonyms (9R*,9'R*)-5,5'-bis(beta-D-glucopyranosyloxy)-4,4'-dihydroxy-10,10'-dioxo-9,9',10,10'-tetrahydro-9,9'-bianthracene-2,2'-dicarboxylate; KEGG C10404; MetaCyc CPD-21671
Tectoquinone (cpd07294): formula C15H10O2, charge 0, mass 222.0; SMILES Cc1ccc2c(c1)C(=O)c1ccccc1C2=O; InChIKey NJWGQARXZDRHCD-UHFFFAOYSA-N; synonyms 2-Methylanthraquinone; KEGG C10405
Tricrozarin A (cpd07295): formula C13H10O8, charge 0, mass 294.0; SMILES COC1=C(OC)C(=O)c2c(O)c3c(c(O)c2C1=O)OCO3; InChIKey RKJCLPSFLUKWQY-UHFFFAOYSA-N; KEGG C10406
Ventinone A (cpd07296): formula C17H14O6, charge 0, mass 314.0; SMILES COc1cc(O)c2c(O)c3c(c(O)c2c1)C(=O)C(C)=C(C)C3=O; InChIKey FEOLKBNXTULCCF-UHFFFAOYSA-N; synonyms 1,4,5-Trihydroxy-7-methoxy-2,3-dimethylanthraquinone; KEGG C10407
Symlandine (cpd07297): formula C20H31NO6, charge 0, mass 381.0; SMILES C/C=C(/C)C(=O)O[C@@H]1CCN2CC=C(COC(=O)C(O)(C(C)C)[C@H](C)O)[C@H]12; InChIKey MVWPTZQHBOWRTF-QKJMJVMDSA-N; synonyms 7-Angelyl-9-(-)-viridiflorylretronecine; KEGG C10408
Symphytine (cpd07298): formula C20H31NO6, charge 0, mass 381.0; SMILES C/C=C(\C)C(=O)O[C@@H]1CCN2CC=C(COC(=O)C(O)(C(C)C)[C@H](C)O)[C@H]12; InChIKey MVWPTZQHBOWRTF-SMLWLWDZSA-N; synonyms 7-Tiglyl-9-(-)-viridiflorylretronecine; KEGG C10409
Triangularine (cpd07299): formula C18H25NO5, charge 0, mass 335.0; SMILES C/C=C(/C)C(=O)O[C@@H]1CCN2CC=C(COC(=O)/C(=C\C)CO)[C@H]12; InChIKey GOENJWUGVSLZDQ-NCLHDQKXSA-N; synonyms 6-Angelyl-9-sarracinylretronecine; KEGG C10410
Tussilagine (cpd07300): formula C10H18NO3, charge 1, mass 199.0; SMILES COC(=O)[C@H]1[C@@H]2CCC[NH+]2C[C@@]1(C)O; InChIKey LADVYSUMGRTFSZ-QXFUBDJGSA-O; KEGG C10411
Uplandicine (cpd07301): formula C17H27NO7, charge 0, mass 357.0; SMILES CC(=O)O[C@@H]1CCN2CC=C(COC(=O)C(O)([C@H](C)O)C(C)(C)O)[C@H]12; InChIKey IHRIHUJNKKMIDN-YYGKBEQOSA-N; synonyms 7-Acetyl-9-echimidinylretronecine; KEGG C10412
Usaramine (cpd07302): formula C18H25NO6, charge 0, mass 351.0; SMILES C/C=C1\C[C@@H](C)[C@](O)(CO)C(=O)OCC2=CCN3CC[C@@H](OC1=O)[C@@H]23; InChIKey BCJMNZRQJAVDLD-FXGRWVCYSA-N; synonyms Mucronatine; KEGG C10413
Dalbergin (cpd07303): formula C16H12O4, charge 0, mass 268.0; SMILES COc1cc2oc(=O)cc(-c3ccccc3)c2cc1O; InChIKey AZELSOYQOIUPBZ-UHFFFAOYSA-N; KEGG C10414
Dalpanin (cpd07305): formula C26H30O12, charge 0, mass 533.0; SMILES CC(C)(O)C1Cc2cc(C3COc4c(c(O)cc(O)c4[C@@H]4O[C@H](CO)[C@@H](O)[C@H](O)[C@H]4O)C3=O)c(O)cc2O1; InChIKey FBAPMDCZDDOJRF-VEWMLLAHSA-N; KEGG C10416
(+-)-5-Deoxykievitone (cpd07307): formula C20H20O5, charge 0, mass 340.0; SMILES CC(C)=CCc1c(O)ccc2c1OCC(c1ccc(O)cc1O)C2=O; InChIKey JIJYZALGIIQXKE-UHFFFAOYSA-N; synonyms 5-Deoxykievitone; KEGG C10418
Genistein 8-C-glucoside (cpd07309): formula C21H18O10, charge -2, mass 431.0; SMILES O=c1c(-c2ccc(O)cc2)coc2c([C@@H]3O[C@H](CO)[C@@H](O)[C@H](O)[C@H]3O)c([O-])cc([O-])c12; InChIKey HIWJJOYYZFELEZ-FFYOZGDPSA-L; KEGG C10420
Glabridin (cpd07310): formula C20H20O4, charge 0, mass 324.0; SMILES CC1(C)C=Cc2c(ccc3c2OC[C@@H](c2ccc(O)cc2O)C3)O1; InChIKey LBQIJVLKGVZRIW-ZDUSSCGKSA-N; KEGG C10421
Hildecarpin (cpd07312): formula C17H14O7, charge 0, mass 330.0; SMILES COc1cc2c(cc1O)OC[C@@]1(O)c3cc4c(cc3O[C@@H]21)OCO4; InChIKey DQXBSJMCLQLJKV-DLBZAZTESA-N; KEGG C10424
Hispaglabridin A (cpd07313): formula C25H28O4, charge 0, mass 392.0; SMILES CC(C)=CCc1c(O)ccc([C@@H]2COc3c(ccc4c3C=CC(C)(C)O4)C2)c1O; InChIKey HZHXMXSXYQCAIG-KRWDZBQOSA-N; KEGG C10425
1'-Acetoxychavicol acetate (cpd07314): formula C13H14O4, charge 0, mass 234.0; SMILES C=C[C@H](OC(C)=O)c1ccc(OC(C)=O)cc1; InChIKey JAMQIUWGGBSIKZ-ZDUSSCGKSA-N; KEGG C10426
1'-Acetoxyeugenol acetate (cpd07315): formula C14H16O5, charge 0, mass 264.0; SMILES C=C[C@H](OC(C)=O)c1ccc(OC(C)=O)c(OC)c1; InChIKey NKRBAUXTIWONOV-LBPRGKRZSA-N; KEGG C10427
Apiole (cpd07317): formula C12H14O4, charge 0, mass 222.0; SMILES C=CCc1cc(OC)c2c(c1OC)OCO2; InChIKey QQRSPHJOOXUALR-UHFFFAOYSA-N; KEGG C10429
cis-Asarone (cpd07318): formula C12H16O3, charge 0, mass 208.0; SMILES C/C=C\c1cc(OC)c(OC)cc1OC; InChIKey RKFAZBXYICVSKP-WAYWQWQTSA-N; synonyms (Z)-1-(2,4,5-Trimethoxyphenyl)-1-propene; beta-Asarone; KEGG C10430
Caffeic acid 3-glucoside (cpd07319): formula C15H17O9, charge -1, mass 341.0; SMILES O=C([O-])/C=C/c1ccc(O)c(O[C@@H]2O[C@H](CO)[C@@H](O)[C@H](O)[C@H]2O)c1; InChIKey QOPSZFXPZWQLOG-VHCZEJTMSA-M; KEGG C10431
1-Caffeoyl-4-deoxyquinic acid (cpd07320): formula C16H17O8, charge -1, mass 337.0; SMILES O=C(/C=C/c1ccc(O)c(O)c1)OC1(C(=O)[O-])C[C@@H](O)C[C@H](O)C1; InChIKey IQRPXVABWMLCMZ-LOMYTOQZSA-M; KEGG C10432
Carpacin (cpd07323): formula C11H12O3, charge 0, mass 192.0; SMILES C/C=C/c1cc2c(cc1OC)OCO2; InChIKey OTRFVHWXENKCEG-ONEGZZNKSA-N; KEGG C10435
Centrolobine (cpd07324): formula C20H24O3, charge 0, mass 312.0; SMILES COc1ccc([C@@H]2CCC[C@H](CCc3ccc(O)cc3)O2)cc1; InChIKey VKLGDLFSGNHXAV-UXHICEINSA-N; KEGG C10436
Chicoric acid (cpd07325): formula C22H16O12, charge -2, mass 472.0; SMILES O=C(/C=C/c1ccc(O)c(O)c1)O[C@@H](C(=O)[O-])[C@@H](OC(=O)/C=C/c1ccc(O)c(O)c1)C(=O)[O-]; InChIKey YDDGKXBLOXEEMN-IABMMNSOSA-L; KEGG C10437
Cinnamic acid (cpd07326): formula C9H7O2, charge -1, mass 147.0; BiGG cinnm
4'-Cinnamoylmussatioside (cpd07327): formula C34H44O16, charge 0, mass 708.0; SMILES C[C@@H]1O[C@@H](OC[C@H]2O[C@@H](OCCc3ccc(O)cc3)[C@H](O)[C@@H](O)[C@@H]2O)[C@H](O)[C@H](O[C@@H]2OC[C@@H](O)[C@H](O)[C@H]2O)[C@H]1OC(=O)/C=C/c1ccccc1; InChIKey YQECXCJMTXVAQP-VFGRUNSYSA-N; KEGG C10439
4-p-Coumaroylquinic acid (cpd07328): formula C16H17O8, charge -1, mass 337.0; SMILES O=C(/C=C/c1ccc(O)cc1)O[C@H]1[C@H](O)C[C@](O)(C(=O)[O-])C[C@H]1O; InChIKey XWRHBGVVCOSNKO-OTCYKTEZSA-M; KEGG C10441